pyridoxal 5'-phosphate salvage I

Organism: Saccharomyces cerevisiae S288C
Source: YeastCyc 27.5

Reaction steps:
1. H+ + NADPH + pyridoxal <=> NADP+ + pyridoxine (EC 1.1.1.65; PYRIDOXINE-4-DEHYDROGENASE-RXN)
   enzyme: pyridoxine 4-dehydrogenase/pyridoxal reductase, encoded by YPR127W; evidence: experimental, PMID 3076441
2. ATP + pyridoxine => H+ + ADP + pyridoxine 5'-phosphate (EC 2.7.1.35; PNKIN-RXN)
   enzyme: pyridoxine kinase, encoded by BUD16 (YEL029C); evidence: computational, experimental, PMID 15483325, 17696614
   enzyme: putative pyridoxal kinase, encoded by BUD17 (YNR027W)
3. oxygen + pyridoxine 5'-phosphate => hydrogen peroxide + pyridoxal 5'-phosphate (EC 1.4.3.5; PNPOXI-RXN)
   enzyme: pyridoxine 5'-phosphate oxidase, encoded by PDX3 (YBR035C); cofactors: FMN; evidence: experimental, PMID 7896706
4. ATP + pyridoxamine => H+ + ADP + pyridoxamine 5'-phosphate (EC 2.7.1.35; PYRAMKIN-RXN)
   enzyme: pyridoxamine kinase, encoded by BUD16 (YEL029C)
   enzyme: putative pyridoxal kinase, encoded by BUD17 (YNR027W)
5. oxygen + H2O + pyridoxamine 5'-phosphate => ammonium + hydrogen peroxide + pyridoxal 5'-phosphate (EC 1.4.3.5; PMPOXI-RXN)
   enzyme: pyridoxiamine 5'- phosphate oxidase, encoded by PDX3 (YBR035C)
6. ATP + pyridoxal => H+ + ADP + pyridoxal 5'-phosphate (EC 2.7.1.35; PYRIDOXKIN-RXN)
   enzyme: pyridoxal kinase, encoded by BUD16 (YEL029C)
   enzyme: putative pyridoxal kinase, encoded by BUD17 (YNR027W)

Genes (6): YPR127W, BUD16, BUD17, PDX3, YLR456W, YPR172W

Identifier: PLPSAL-PWY
Synonyms: vitamin B6 salvage I
Pathway class: Vitamin B6 Biosynthesis
Evidence: computational, experimental
References: PMID 15483325, 17696614

Summary:
Pyridoxal phosphate (PLP) is the active form of vitamin B6 and is a cofactor in many reactions of amino acid metabolism. Pyridoxine (PN), pyridoxamine (PM), pyridoxal (PL), pyridoxine 5'-phosphate (PNP) and pyridoxamine 5'-phosphate (PMP) are all forms of vitamin B6 that can be converted to PLP via the PLP salvage pathway. Most unicellular organisms and plants can synthesize PLP, whereas mammals cannot and require vitamin B6 in their diet. Thus far, three PLP biosynthetic pathways have been characterized: the de novo PLP biosynthesis pathway as characterized in Escherichia coli [PMID 12686115], the de novo PLP biosynthesis pathway as being studied in fungi [PMID 15483325, 14764090], and the PLP salvage pathway [PMID 15483325, 17696614, 8764513, 9537380]. Saccharomyces cerevisiae synthesize PLP via the fungal type de novo PLP synthesis pathway and the PLP salvage pathway [PMID 7896706, 17696614, 15483325, 14764090]. Extracellular PN, PL and PM are transported into the cell by Tpn1p, a member of the purine-cytosine permease family [PMID 12649274].
